OptFlux repository model iMF721: Fatty Acid Degradation
Organism: an organism that the file does not name
5 reactions and 13 genes.
The model file names no subsystems; reactions are grouped by the subsystem or pathway that their identifiers have in BiGG, VMH, KEGG or MetaCyc, so a group may be only a fragment of its pathway.

1. (S)-3-Hydroxybutanoyl-CoA:NAD+ oxidoreductase, EC 1.1.1.35
   NAD + (S)-3-Hydroxybutyryl-CoA <-> NADH + H+ + Acetoacetyl-CoA  (cytosol)
   Genes: PSHAa0011 and PSHAa0967 and PSHAa0399 and PSHAa1458

2. Acetyl-CoA:acetyl-CoA C-acetyltransferase, EC 2.3.1.9
   2 Acetyl-CoA <-> CoA + Acetoacetyl-CoA  (cytosol)
   Genes: (PSHAa0010) or (PSHAa1454) or (PSHAa0908 and PSHAa2128)

3. (S)-3-Hydroxybutanoyl-CoA 3-epimerase, EC 5.1.2.3
   (S)-3-Hydroxybutyryl-CoA <-> (R)-3-Hydroxybutanoyl-CoA  (cytosol)
   Genes: PSHAa0011 and PSHAa0967

4. (S)-3-Hydroxybutanoyl-CoA hydro-lyase, EC 4.2.1.17
   (S)-3-Hydroxybutyryl-CoA <-> H2O + Crotonyl-CoA  (cytosol)
   Genes: (PSHAa0717 and PSHAa0903 and PSHAa0905) or (PSHAa0011 and PSHAa0967) or (PSHAa2481)

5. Butanoyl-CoA:oxygen 2-oxidoreductase, EC 1.3.3.6
   FAD + Butyryl-CoA <-> Crotonyl-CoA + FADH2  (cytosol)
   Genes: PSHAa1452

Genes: PSHAa0011, PSHAa0967, PSHAa0399, PSHAa1458, PSHAa0717, PSHAa0903, PSHAa0905, PSHAa2481, PSHAa1452, PSHAa0010, PSHAa1454, PSHAa0908, PSHAa2128